Anastrozole
Gasterosteus aculeatus, Comparative Toxicogenomics Database, MeSH D000077384

Interactions in context:
- Anastrozole promotes the reaction [Methyltestosterone results in increased expression of SPG1 mRNA] (PMID 25171099)
